Organism: Xylella fastidiosa (strain M23)

Sub-pathway: 1-deoxy-D-xylulose 5-phosphate from D-glyceraldehyde 3-phosphate and pyruvate
Step 1 of 1: 1-deoxy-D-xylulose-5-phosphate synthase, gene dxs (XfasM23_1378), UniProt B2I607, EC 2.2.1.7
  D-glyceraldehyde 3-phosphate + pyruvate + H(+) = 1-deoxy-D-xylulose 5-phosphate + CO2 [RHEA:12605]
  Cofactors: Mg(2+), thiamine diphosphate
  Function: Catalyzes the acyloin condensation reaction between C atoms 2 and 3 of pyruvate and glyceraldehyde 3-phosphate to yield 1-deoxy-D-xylulose-5-phosphate (DXP).
  Evidence for the pathway: by sequence model

Pathway: 1-deoxy-D-xylulose 5-phosphate biosynthesis (metabolic intermediate biosynthesis) in Xylella fastidiosa (strain M23).
